ABCF3 (ATP-binding cassette, sub-family F (GCN20), member 3)
Signalling relations curated in SPIKE. Organism: Homo sapiens.

- Interacts with: DLEU1 (IP) [PMID 16169070]; TBPL1 (IP) [PMID 16169070]; MOCS2 (IP) [PMID 16169070]; SPP1 (IP) [PMID 16169070, 16713569]; TOE1 (IP) [PMID 16169070]; LAMTOR1 (Y2H) [PMID 16169070]; HIRIP3 (IP) [PMID 16169070]; DNALI1 (IP) [PMID 16169070]; NOA1 (Y2H) [PMID 16169070]; ACIN1 (IP) [PMID 16169070]; SLC35E1 (IP) [PMID 16169070]